Positive regulation of acetylcholine receptor transcription (Mouse)
GO-CAM causal activity model. Organism: Mus musculus.

Steps, upstream to downstream:
1. receptor ligand activity, enabled by Nrg1 [PMID 16446434]
   occurs in: extracellular region [PMID 16446434]
   part of: positive regulation of JNK cascade (part of ERBB signaling pathway) [PMID 9110980]
   directly positively regulates (+) step 2 (Erbb3 neuregulin receptor activity) [PMID 16446434, PMID 8653787]
2. neuregulin receptor activity, enabled by Erbb3 [PMID 10521398, PMID 8653787]
   occurs in: postsynaptic membrane (part of myotube) [PMID 7589796]
   part of: positive regulation of JNK cascade (part of ERBB signaling pathway) [PMID 10521398]
   directly positively regulates (+) step 3 (Erbb2 protein tyrosine kinase activity) [PMID 8702681]
3. protein tyrosine kinase activity, enabled by Erbb2 [PMID 8702681]
   occurs in: postsynaptic membrane (part of myotube) [PMID 7589796]
   part of: positive regulation of JNK cascade (part of ERBB signaling pathway) [PMID 12702645, PMID 8702681]
   directly positively regulates (+) step 4 (transmembrane receptor protein tyrosine kinase adaptor activity)
4. transmembrane receptor protein tyrosine kinase adaptor activity
   part of: positive regulation of JNK cascade (part of ERBB signaling pathway)
   is causally upstream of, positive effect (+) step 5 (guanyl-nucleotide exchange factor activity)
5. guanyl-nucleotide exchange factor activity
   part of: Ras protein signal transduction (part of ERBB signaling pathway)
   directly positively regulates (+) step 6 (protein-membrane adaptor activity)
6. protein-membrane adaptor activity
   part of: Ras protein signal transduction (part of ERBB signaling pathway)
   directly positively regulates (+) step 7 (Raf1 MAP kinase kinase kinase activity)
7. MAP kinase kinase kinase activity, enabled by Raf1 [PMID 8702681]
   part of: MAPK cascade (part of ERBB signaling pathway) [PMID 8702681]
   directly positively regulates (+) step 9 (Map2k1 MAP kinase kinase activity); step 8 (Map2k4 MAP kinase kinase activity)
8. MAP kinase kinase activity, enabled by Map2k4 [PMID 10493750]
   part of: MAPK cascade (part of ERBB signaling pathway) [PMID 10493750]
   directly positively regulates (+) step 10 (Mapk8 protein serine/threonine kinase activity)
9. MAP kinase kinase activity, enabled by Map2k1 [PMID 8702681]
   part of: MAPK cascade (part of ERBB signaling pathway) [PMID 8702681]
   directly positively regulates (+) step 10 (Mapk8 protein serine/threonine kinase activity) [PMID 10493750]
10. protein serine/threonine kinase activity, enabled by Mapk8 [PMID 10493750, PMID 11318655, PMID 8702681]
   input: Gabpa [PMID 11318655]
   part of: MAPK cascade (part of ERBB signaling pathway) [PMID 10493750, PMID 8702681]
   directly positively regulates (+) step 11 (Gabpa DNA-binding transcription activator activity, RNA polymerase II-specific) [PMID 11318655]
11. DNA-binding transcription activator activity, RNA polymerase II-specific, enabled by Gabpa [PMID 17325042]
   part of: ERBB signaling pathway [PMID 11318655]; positive regulation of transcription by RNA polymerase II [PMID 17325042]
   indirectly positively regulates (+) step 12 (Chrne acetylcholine receptor activity) [PMID 22450265]
12. acetylcholine receptor activity, enabled by Chrne [PMID 17325042]
   occurs in: postsynaptic membrane (part of myotube) [PMID 17325042]
   part of: synaptic transmission, cholinergic [PMID 17325042]
13. ERBB signaling pathway
   occurs in: myotube
   part of: neuromuscular junction development [PMID 10521398]
   positively regulates (+) step 14 (positive regulation of transcription by RNA polymerase II)
14. positive regulation of transcription by RNA polymerase II
   input: Chrne [PMID 8702681]
   occurs in: nucleus (part of myotube) [PMID 17325042]
   part of: neuromuscular junction development [PMID 17325042]
   is causally upstream of, positive effect (+) synaptic transmission, cholinergic

Gene products: Chrne, Erbb2, Erbb3, Gabpa, Map2k1, Map2k4, Mapk8, Nrg1, Raf1